Ortholog: macrolactin polyketide synthase MlnC
KEGG ortholog K25843
Symbol: mlnC
